flt1 (ZFIN:ZDB-GENE-050407-1)
GO-CAM causal activity model. Organism: Danio rerio.

Annotated activities:
- flt1 acts causally upstream of or within venous blood vessel development [mutant phenotype: PMID 27852438]
- flt1 acts causally upstream of or within angiogenesis [mutant phenotype: PMID 28087639]
- flt1 acts causally upstream of or within regulation of heart contraction [mutant phenotype: PMID 15998812]
- flt1 acts causally upstream of or within blood vessel development [mutant phenotype: PMID 28071661]
- flt1 acts causally upstream of or within vasculogenesis [mutant phenotype: PMID 15998812]
- flt1 acts causally upstream of or within sprouting angiogenesis [mutant phenotype: PMID 21802375]